MNXR177107: RXN-8189.c

Reaction: all-trans-zeaxanthin (MNXM1364630) + a reduced two electron carrier (MNXM36) + O2 (MNXM735438) = all-trans-adonixanthin (MNXM3897) + Acceptor (MNXM8975) + H2O (WATER)
Not balanced or not checked.
Compounds:
- all-trans-zeaxanthin (MNXM1364630; chebi:27547), C40H56O2, charge 0, SMILES CC1=C(/C=C/C(C)=C/C=C/C(C)=C/C=C/C=C(C)/C=C/C=C(C)/C=C/C2=C(C)C[C@@H](O)CC2(C)C)C(C)(C)C[C@H](O)C1
- a reduced two electron carrier (MNXM36; metacycM:Donor-H2), H4*, charge 0, SMILES [H][*]([H])([H])[H]
- O2 (MNXM735438; chebi:15379), O2, charge 0, SMILES O=O
- all-trans-adonixanthin (MNXM3897; chebi:80217), C40H54O3, charge 0, SMILES CC1=C(/C=C/C(C)=C/C=C/C(C)=C/C=C/C=C(C)/C=C/C=C(C)/C=C/C2=C(C)C(=O)[C@@H](O)CC2(C)C)C(C)(C)C[C@H](O)C1
- Acceptor (MNXM8975; keggC:C00028)
- H2O (WATER; mnx:WATER), H2O, charge 0, SMILES [H]O[H]
EC numbers: 1.14.99.-

The same reaction in each source database:
- ModelSEED rxn24673 (RXN-8189.c): O2 + Zeaxanthin + Donor-H2 = H2O + 2 H+ + Adonixanthin + Acceptor
